Left side:
- apelin-17 [apelin-17(6+)]: CHEBI:147421; formula C96H162N34O20S, charge 6; SMILES CSCC[C@H](NC(=O)[C@@H]1CCCN1C(=O)CNC(=O)[C@H](CCCC[NH3+])NC(=O)[C@H](Cc1c[nH]cn1)NC(=O)[C@H](CO)NC(=O)[C@H](CC(C)C)NC(=O)[C@H](CCCNC(N)=[NH2+])NC(=O)[C@@H]1CCCN1C(=O)[C@H](CCCNC(N)=[NH2+])NC(=O)[C@H](CCC(N)=O)NC(=O)[C@H](CCCNC(N)=[NH2+])NC(=O)[C@H](CCCNC(N)=[NH2+])NC(=O)[C@H](Cc1ccccc1)NC(=O)[C@@H]([NH3+])CCCC[NH3+])C(=O)N1CCC[C@H]1C(=O)N[C@@H](Cc1ccccc1)C(=O)[O-]
- H2O [water]: CHEBI:15377; formula H2O, charge 0; SMILES O
Right side:
- apelin-16 [apelin-16(6+)]: CHEBI:147422; formula C87H153N33O19S, charge 6; SMILES CSCC[C@H](NC(=O)[C@@H]1CCCN1C(=O)CNC(=O)[C@H](CCCC[NH3+])NC(=O)[C@H](Cc1c[nH]cn1)NC(=O)[C@H](CO)NC(=O)[C@H](CC(C)C)NC(=O)[C@H](CCCNC(N)=[NH2+])NC(=O)[C@@H]1CCCN1C(=O)[C@H](CCCNC(N)=[NH2+])NC(=O)[C@H](CCC(N)=O)NC(=O)[C@H](CCCNC(N)=[NH2+])NC(=O)[C@H](CCCNC(N)=[NH2+])NC(=O)[C@H](Cc1ccccc1)NC(=O)[C@@H]([NH3+])CCCC[NH3+])C(=O)N1CCC[C@H]1C(=O)[O-]
- L-phenylalanine [L-phenylalanine zwitterion]: CHEBI:58095; formula C9H11NO2, charge 0; SMILES [NH3+][C@@H](Cc1ccccc1)C(=O)[O-]
Reaction SMILES (left to right): CSCC[C@H](NC(=O)[C@@H]1CCCN1C(=O)CNC(=O)[C@H](CCCC[NH3+])NC(=O)[C@H](CC1=CNC=N1)NC(=O)[C@H](CO)NC(=O)[C@H](CC(C)C)NC(=O)[C@H](CCCNC(N)=[NH2+])NC(=O)[C@@H]1CCCN1C(=O)[C@H](CCCNC(N)=[NH2+])NC(=O)[C@H](CCC(N)=O)NC(=O)[C@H](CCCNC(N)=[NH2+])NC(=O)[C@H](CCCNC(N)=[NH2+])NC(=O)[C@H](CC1=CC=CC=C1)NC(=O)[C@@H]([NH3+])CCCC[NH3+])C(=O)N1CCC[C@H]1C(=O)N[C@@H](CC1=CC=CC=C1)C(=O)[O-].[H]O[H]>>CSCC[C@H](NC(=O)[C@@H]1CCCN1C(=O)CNC(=O)[C@H](CCCC[NH3+])NC(=O)[C@H](CC1=CNC=N1)NC(=O)[C@H](CO)NC(=O)[C@H](CC(C)C)NC(=O)[C@H](CCCNC(N)=[NH2+])NC(=O)[C@@H]1CCCN1C(=O)[C@H](CCCNC(N)=[NH2+])NC(=O)[C@H](CCC(N)=O)NC(=O)[C@H](CCCNC(N)=[NH2+])NC(=O)[C@H](CCCNC(N)=[NH2+])NC(=O)[C@H](CC1=CC=CC=C1)NC(=O)[C@@H]([NH3+])CCCC[NH3+])C(=O)N1CCC[C@H]1C(=O)[O-].[NH3+][C@@H](CC1=CC=CC=C1)C(=O)[O-]
Status: approved, chemically balanced.

Enzymes curated in Swiss-Prot (6 proteins, 6 organisms):
- Homo sapiens (Human): ACE2, Angiotensin-converting enzyme 2 (Q9BYF1; physiological direction left-to-right; experimental; PMID:27217402)
- Bos taurus (Bovine): ACE2, Angiotensin-converting enzyme 2 (Q58DD0; physiological direction left-to-right; by similarity)
- Felis catus (Cat) (Felis silvestris catus): ACE2, Angiotensin-converting enzyme 2 (Q56H28; physiological direction left-to-right; by similarity)
- Mus musculus (Mouse): Ace2, Angiotensin-converting enzyme 2 (Q8R0I0; physiological direction left-to-right; by similarity)
- Pongo abelii (Sumatran orangutan) (Pongo pygmaeus abelii): ACE2, Angiotensin-converting enzyme 2 (Q5RFN1; physiological direction left-to-right; by similarity)
- Rattus norvegicus (Rat): Ace2, Angiotensin-converting enzyme 2 (Q5EGZ1; physiological direction left-to-right; by similarity)

Literature: PMID:27217402

These participants make up RHEA:63608: apelin-17 + H2O = apelin-16 + L-phenylalanine
